Relations of Homo sapiens RGS19 in Comparative Toxicogenomics Database, through Pathway Commons
Gene-to-gene relations here were derived automatically, often by joining two papers through a shared chemical. They need not mean that one gene acts on the other.

RGS19 has its expression controlled by ESR2 [PMID 20404318].
RGS19 is affected by 17beta-estradiol [PMID 20404318]; 2-methylcholine [PMID 21179406]; Aflatoxin B2 alpha [PMID 30157460]; Copper [PMID 20971185]; N(alpha)-methyl-L-tryptophan [PMID 31054353]; S-(1,2-dichlorovinyl)-L-cysteine [PMID 35811015]; acrylamide [PMID 32763439]; aflatoxin B1 [PMID 30157460]; benzo[a]pyrene [PMID 27901495, 32234424]; bisphenol A [PMID 32387340]; caffeine [PMID 35688186]; choline [PMID 17616785]; cisplatin [PMID 27392435]; cyclosporin A [PMID 20106945]; diazinon [PMID 22964155]; doxorubicin [PMID 29803840]; lipopolysaccharide [PMID 35811015]; nickel atom [PMID 25583101]; quercetin [PMID 21632981]; sodium arsenite [PMID 34032870, 37682722]; sodium dichromate [PMID 17685462]; sunitinib [PMID 31533062]; trichostatin A [PMID 28542535]; urethane [PMID 28818685]; valproic acid [PMID 29154799].